EIF5A hypusination in Debaryomyces hansenii (strain ATCC 36239 / CBS 767 / BCRC 21394 / JCM 1990 / NBRC 0083 / IGC 2968) (Yeast) (Torulaspora hansenii)

Class: Protein modification

Member: Deoxyhypusine synthase, gene DYS1 (DEHA2G02376g), UniProt Q6BJH5, EC 2.5.1.46
  [eIF5A protein]-L-lysine + spermidine = [eIF5A protein]-deoxyhypusine + propane-1,3-diamine [RHEA:33299]
  Cofactors: NAD(+)
  Function: Catalyzes the NAD-dependent oxidative cleavage of spermidine and the subsequent transfer of the butylamine moiety of spermidine to the epsilon-amino group of a specific lysine residue of the eIF-5A precursor protein to form the intermediate deoxyhypusine residue.
Member: Deoxyhypusine hydroxylase, gene LIA1 (DEHA2F23518g), UniProt Q6BKA6, EC 1.14.99.29
  [eIF5A protein]-deoxyhypusine + AH2 + O2 = [eIF5A protein]-hypusine + A + H2O [RHEA:14101]
  Cofactors: Fe(2+)
  Location: Cytoplasm. Nucleus
  Function: Catalyzes the hydroxylation of the N(6)-(4-aminobutyl)-L-lysine intermediate to form hypusine, an essential post-translational modification only found in mature eIF-5A factor.
  Evidence for the pathway: by sequence model
